A KEGG ortholog group

## Diseases
- Deafness, autosomal recessive (H00605)

## Functional classification
- KEGG Orthology (KO) > Brite Hierarchies > Protein families: metabolism > Protein phosphatases and associated proteins
- KEGG Orthology (KO) > Brite Hierarchies > Protein families: genetic information processing > Chaperones and folding catalysts
- KEGG Orthology (KO) > Brite Hierarchies > Protein families: signaling and cellular processes > Cilium and associated proteins
- Protein phosphatases and associated proteins > Protein serine/threonine phosphatases > Phosphoprotein phosphatases (PPPs) > Protein phosphatase-1 > PP1-interacting proteins (PIPs)
- Chaperones and folding catalysts > Protein folding catalysts > Protein disulfide isomerase
- Cilium and associated proteins > Other cilia and associated proteins > Stereociliary proteins

This ortholog is glutaredoxin domain-containing cysteine-rich protein 1.
KEGG ortholog K17479
Symbol: GRXCR1

## Genes in model organisms
- Homo sapiens (human): GRXCR1
- Mus musculus (house mouse): Grxcr1
- Drosophila melanogaster (fruit fly): CG12206, CG31559
- Caenorhabditis elegans (nematode): Y46E12A.3
- Arabidopsis thaliana (thale cress): AT1G64500, AT4G10630, AT5G13810, AT5G58530
- Rattus norvegicus (rat): Grxcr1
- Danio rerio (zebrafish): grxcr1a
- Oryza sativa japonica (Japanese rice): 4327420, 4327783, 4338510, 4344173, 9266823, 9270430

## References
- Schraders M et al. Homozygosity mapping reveals mutations of GRXCR1 as a cause of autosomal-recessive nonsyndromic hearing impairment. Am J Hum Genet 86:138-47 (2010) doi:10.1016/j.ajhg.2009.12.017
- Odeh H et al. Mutations in Grxcr1 are the basis for inner ear dysfunction in the pirouette mouse. Am J Hum Genet 86:148-60 (2010) doi:10.1016/j.ajhg.2010.01.016
